Pathway figure: An overview of auxin, SL, and CK transport within the plant (left) and hormone interactions during the regulation of shoot and root development (right)
Paper: The interaction between strigolactones and other plant hormones in the regulation of plant development. Xi Cheng, et al. Front Plant Sci. 2013;4:199. PMC3683633, F2

Caption: An overview of auxin, SL, and CK transport within the plant (left) and hormone interactions during the regulation of shoot and root development (right). Auxin, strigolactone (SL), and cytokinin (CK) transport are represented by black, red, and blue dotted line, respectively. For hormone interactions (right), arrows represent promotion, while flat-ended lines indicate inhibition. (A) Auxin, produced in the shoot apical meristem (SAM) and young leaves, is transported basipetally through the stem in the polar auxin transport (PAT) stream toward the root apical meristem (RAM). Here, but probably also throughout the entire vasculature of the plant, it positively regulates SL biosynthesis (Hayward et al., ). As shown by GR24 feeding experiments, SLs transported through the xylem from the root to the shoot down-regulate the free auxin level in young leafs in a MAX2-dependent manner hereby controlling their development (Ruyter-Spira et al., ). SLs in the vasculature negatively affect PAT capacity (Crawford et al., ), as observed for NPA (Ljung et al., ), which negatively feeds back on auxin levels at the sites of biosynthesis. This long distance SL-auxin feedback mechanism, affects plant developmental processes as described below. (B) During the regulation of bud outgrowth, SLs reduce the capacity of the PAT stream in the main stem, leading to enhanced competition between buds to release their auxin into the stem (Crawford et al., ; Shinohara et al., ). On the other hand, SLs and CK are transported acropetally through the xylem and act directly in the buds to control their outgrowth through the joint regulation of TCP transcription factor BRC1 (Braun et al., ; Dun et al., ). (C) SLs have a direct positive effect on secondary growth by activating cell division in the vascular cambium in which they act downstream of auxin. The fact that the max1 mutant still displays some residual cambium activity might point to a SL independent response to auxin. However, this remaining activity could also be due to residual SLs in these mutants (Agusti et al., ). (D) Hormone interactions during primary root (PR) elongation, lateral root (LR) initiation and development (1) and root hair (RH) elongation (2). (1) Auxin imported from the main PAT stream into the root stimulates SL production. SL export into the xylem and down regulation of the PAT stream feedback on auxin levels in the shoot as described under (A). SL biosynthesis genes are specifically expressed in vascular tissue and the cortex of the proximal meristem of the root, through which the lateral auxin reflux toward the main PAT stream takes place. Therefore it is likely that locally synthesized SLs are controlling the efficiency of this reflux. Primary root elongation and lateral root initiation are determined by the auxin gradient inside the root tip, which is determined by auxin levels imported through the PAT stream, auxin synthesized in the root tip, and local auxin transport, including the auxin lateral reflux. Lateral root development and emergence are controlled by auxin derived from the shoot for which the SL controlled PAT stream capacity and lateral auxin influx into the developing lateral root primordia (LRP) are the main determinants. Although in the flow diagram auxin is depicted as a positive regulator of root growth, auxin displays a dose-response curve with an optimum, such that supra-optimal auxin concentrations will have a negative effect (Ruyter-Spira et al., ). (2) The effect of SLs on RH elongation is dependent on both auxin and ethylene (ET) biosynthesis and signaling. It has been suggested that SLs negatively regulate auxin efflux (Koltai et al., ). If this would specifically occur in RH cells this would result in increased local auxin levels which stimulates RH elongation. This local action of SLs has not been proven yet. Alternatively, it may be that SLs affect auxin transport in the PAT stream and/or the root tip hereby indirectly affecting the auxin concentration in RH cells. ET acts downstream of SLs and has a direct effect on RH elongation but also interacts with the auxin pathway (Kapulnik et al., ). Abbreviations: P, primordium; DM, distal meristem; PM, proximal meristem; AM, apical meristem; BM, basal meristem; TZ, transition zone; EZ, elongation zone; DZ, differentiation zone; FC, founder cell.
